Protein-with-sequence-GKFKK (cpd27984) in ModelSEED biochemistry

Synonyms: a protein with sequence GKFKK

MetaCyc Protein-with-sequence-GKFKK

Formed in:
- Protein-with-sequence-SGVTFQGKFKK <=> Protein-with-sequence-GKFKK + Protein-with-sequence-SGVFTQ (rxn21433, EC 3.4.22.69)
- H2O + Protein-with-sequence-SGVTFQGKFKK <=> Protein-with-sequence-GKFKK + Protein-with-sequence-SGVFTQ (rxn44050, EC 3.4.22.69)